GRXCR1: pathway-derived functional interactions
Reactome functional interaction network. Organism: Homo sapiens.

GRXCR1 is acted on by [activation] OTOG, OTOGL, STRC.
GRXCR1 is functionally linked, without direction, to [same complex] CAPZA1, CAPZA2, CAPZB, CASK, CDH23, CIB2, CLIC5, EPB41L1, EPB41L3, EPS8, EPS8L2, ESPN, ESPNL, EZR, FSCN2, GRXCR2, GSN, LHFPL5, MPP1, MSN, MYH9, MYO15A, MYO1C, MYO3A, MYO3B, MYO7A, PCDH15, PJVK, PLS1, RDX, RIPOR2, SPTAN1, SPTBN1, TMC1, TMC2, TMIE, TPRN, TRIOBP, TWF1, TWF2, USH1C, USH1G, WHRN, XIRP2.